Organism: Acinetobacter baumannii (strain AYE)

Sub-pathway: CTP from UDP
Step 2 of 2: CTP synthase, gene pyrG (ABAYE1667), UniProt B0V675, EC 6.3.4.2
  UTP + L-glutamine + ATP + H2O = CTP + L-glutamate + ADP + phosphate + 2 H(+) [RHEA:26426]
  L-glutamine + H2O = L-glutamate + NH4(+) [RHEA:15889]
  UTP + NH4(+) + ATP = CTP + ADP + phosphate + 2 H(+) [RHEA:16597]
  Regulation: Allosterically activated by GTP, when glutamine is the substrate; GTP has no effect on the reaction when ammonia is the substrate. The allosteric effector GTP functions by stabilizing the protein conformation that binds the tetrahedral intermediate(s) formed during glutamine hydrolysis. Inhibited by the product CTP, via allosteric rather than competitive inhibition.
  Function: Catalyzes the ATP-dependent amination of UTP to CTP with either L-glutamine or ammonia as the source of nitrogen. Regulates intracellular CTP levels through interactions with the four ribonucleotide triphosphates.
  Evidence for the pathway: by sequence model

Pathway: CTP biosynthesis via de novo pathway (pyrimidine metabolism) in Acinetobacter baumannii (strain AYE).
